Pathway figure: Kcne2 deletion causes early-onset nonalcoholic fatty liver disease via iron deficiency anemia
Paper: Kcne2 deletion causes early-onset nonalcoholic fatty liver disease via iron deficiency anemia. Soo Min Lee, et al. Sci Rep. 2016;6:23118. PMC4794722, F2
Candidate Homo sapiens genes, from OCR of the figure and alias matching: PPARGC1A, LIPA, CYP4A11, ACADVL, INSIG2, HADHA, ACADM, PLIN5, PPARA, HADH, NR0B2, ESRRA, KCNE2, APOB, CPT2, ETFA, ACADS, ETFB, ETFDH, PSAP, OXCT1, PEX26

Caption: (A) The liver DEG interacting networks (after microarray transcriptome analysis of liver tissue from global Kcne2─/─ versus Kcne2+/+ mice, n = 8 mice per group) with the highest consistency score included beta-oxidation of fatty acids, glucose concentration and hepatic steatosis, with predicted hierarchical control by PPARGC1A (IPA software, Qiagen). (B) Real-time qPCR does not detect Kcne2 transcript expression in Kcne2+/+ mouse liver. Kcne2+/+ stomach tissue was used as a positive control, Kcne2─/─tissue as a negative control; n = 3–4 mice per group, each quantified in triplicate. (C) The first-ranked disease process/biological function gene set altered by Kcne2 deletion was Inborn error of lipid metabolism, identified by Ingenuity pathway analysis of hepatic transcriptome changes quantified by microarray analysis as in panel A (P = 5.1 × 10−7, n = 8 per genotype).
